Signalling pathways initiated downstream of VCAM-1 binding with A4B1 integrin
VCAM-1 Target in Non-Invasive Imaging for the Detection of Atherosclerotic Plaques. Kathleen Thayse, et al. Biology (Basel). 2020 Nov;9(11):368. PMC7692297, F3

The signalling pathways initiated downstream of VCAM-1 binding with α4β1 integrin. The binding of the leucocyte to VCAM-1 and its complex ezrin-moesin (ERM) activates Rac-1. Rac-1 induces two pathways: (1) reactive oxygen species (ROSs), which activate matrix metalloproteinases (MMPs), protein kinase Cα (PKCα) and protein tyrosine phosphatase 1B (PTP1B) and which finally lead to the disruption of the endothelial cells’ (ECs) junctions and the (2) p21-activated protein kinase (PAK)-myosin light chain (MLC) pathway, which leads to actin remodelling.
